Organism: Gardnerella vaginalis 409-05
Source: RegPrecise 3
Regulator type: RNA regulatory element
Size: 11 genes in 5 operons
Method: comparative genomics reconstruction; positions are relative to the first gene's start codon

Regulated operons:
Operon ykoE-ykoDC
  Element: TCAATCGACACGGGT... at -288 (score 50.1)
  ykoE (HMPREF0424_0412): Substrate-specific component YkoE of thiamin-regulated ECF transporter for HydroxyMethylPyrimidine
  ykoDC (HMPREF0424_0414): Duplicated ATPase component YkoD of energizing module of thiamin-regulated ECF transporter for HydroxyMethylPyrimidine / Transmembrane component YkoC of energizing module of thiamin-regulated ECF transporter for HydroxyMethylPyrimidine
Operon thiO-thiS-thiG-thiF
  Element: TACGAAACGCGGGAG... at -93 (score 46.8)
  thiO (HMPREF0424_1286): Glycine oxidase ThiO (EC 1.4.3.19)
  thiS (HMPREF0424_1285): Sulfur carrier protein ThiS
  thiG (HMPREF0424_1284): Thiazole biosynthesis protein ThiG
  thiF (HMPREF0424_1283): Sulfur carrier protein adenylyltransferase ThiF
Operon thiME
  Element: AGGATGGTTCGGAGT... at -98 (score 57)
  thiME (HMPREF0424_1158): Hydroxyethylthiazole kinase (EC 2.7.1.50) / Thiamin-phosphate pyrophosphorylase (EC 2.5.1.3)
Operon thiP-thiB-thiQ
  Element: GACCTCAGACACGGG... at -115 (score 54)
  thiP (HMPREF0424_0660): Thiamin ABC transporter, permease protein
  thiB (HMPREF0424_0659): Thiamin ABC transporter, substrate-binding component
  thiQ (HMPREF0424_0658): Thiamin ABC transporter, ATPase component
Operon thiEC
  Element: ACATTTTGCAGGGGT... at -102 (score 61.8)
  thiEC (HMPREF0424_0892): Thiamin-phosphate pyrophosphorylase (EC 2.5.1.3) / Thiamin biosynthesis protein ThiC

Regulon: TPP regulon
Biological process: Thiamine biosynthesis
Effector: Thiamine pyrophosphate
Regulator family: RF00059
Regulog: TPP - Bifidobacteriaceae
